Candidate Homo sapiens genes, from OCR of the figure and alias matching: TLR4, AGO2, NRP1

Caption: Proposed model for Ago2 regulation of the endothelial and glial crosstalk. LPS activation of the p38 signaling pathway promotes VE-cadherin downregulation and the transcription of mRNA related to pro-inflammatory mediators (e.g., cytokines). The translation of these transcripts is facilitated by low Ago2 levels and low RISC activity. These events trigger the activation of microglia and astrocytes associated with blood vessels, and cause neuronal damage. The exogenous application and internalization of Ago2, via NRP1, recuperates RISC activity, which is conducive to eNOS degradation and low NO, reducing glial activation and protecting neuronal cells. Ago2 argonaute-2, IL-6 interleukin-6, LPS lipopolysaccharide, mRNA messenger ribonucleic acid, NO nitric oxide, NRP1 neuropilin-1, p38 p38 mitogen-activated protein kinases signaling pathway, RISC RNA-induced silencing complex, TNF-α tumor necrosis factor alpha, TLR4 toll-like receptor 4, VE-cadherin vascular endothelial-cadherin
Paper: Argonaute-2 protects the neurovascular unit from damage caused by systemic inflammation. Marta Machado-Pereira, et al. J Neuroinflammation. 2022;19:11. PMC8740421, F7
Pathway figure: Argonaute-2 protects the neurovascular unit from damage caused by systemic inflammation
